DNA damage tolerance mechanisms
Mechanism of DNA damage tolerance. Xin Bi. World J Biol Chem. 2015 Aug 26;6(3):48-56. PMC4549768, Figure 1

DNA damage tolerance mechanisms. DNA damage (asterisk in blue circle) stalls DNA replication. A: Reinitiation of DNA synthesis results in the formation of a ssDNA gap. Shown is a ssDNA gap on the lagging strand; B: PCNA mono-ubiquitination induces a switch from replicative polymerase to a TLS polymerase Pol ζ or Pol η, resulting in gap filling via TLS, which may incorporate the wrong nucleotide (asterisk in green circle); C-E: PCNA poly-ubiquitination activates the Rad5-dependent error-free TS pathway. Gap filling is achieved by strand invasion mediated by Rad51, Rad52, Rad54, and Rad55/Rad57 and repair synthesis carried out by Pol δ (C), followed by the formation of SCJ (D), and resolution of the SCJ by Sgs1/Top3/Rmi1 (E). DDT can also proceed through the salvage HR pathway that also produces the SCJ intermediate. The salvage pathway is hyper-recombinogenic and prone to crossover as indicated. It is normally inhibited by sumoylated PCNA and Srs2. G2: Gap 2; M: Mitotic; PCNA: Proliferating cell nuclear antigen; S: Synthesis; SUMO: Small ubiquitin-like modifier; TLS: Translesion synthesis; SCJ: Sister chromatid junction; Ub: Ubiquitin.

Possible Homo sapiens genes, matched automatically to the figure's text: POLN, RAD52, RAD51, SRS2, RMI1
